Pathway figure: Atrial Natriuretic Peptide Inhibited ABCA1/G1-dependent Cholesterol Efflux Related to Low HDL-C in Hypertensive Pregnant Patients
Paper: Atrial Natriuretic Peptide Inhibited ABCA1/G1-dependent Cholesterol Efflux Related to Low HDL-C in Hypertensive Pregnant Patients. Yubing Dong, et al. Front Pharmacol. 2021;12:715302. PMC8355588, F5
Possible Homo sapiens genes, matched automatically to the figure's text: ABCA1, ABCG1, APOA1

Caption: Schematic representation of the possible mechanism of ANP on the cholesterol efflux mediated by the PPARγ/LXRα–ABCA1/ABCG1 signaling pathway in macrophages. In the THP-1 derived macrophages, ANP inhibited the transcription of PPARγ and LXRα, then the expression of ABCA1 and ABCG1 was inhibited, thereby inhibiting cholesterol efflux from macrophages to apoA-I and HDL mediated by ABCA1 and ABCG1.
